MNXR99948: Beta-galactosidase, lysosomal

Reaction: D-Galactose (MNXM1364488) + Keratan sulfate I, degradation product 12 (MNXM8786) = Keratan sulfate I, degradation product 11 (MNXM8785) + H2O (WATER)
Not balanced or not checked.
Compounds:
- D-Galactose (MNXM1364488; biggM:gal), C6H12O6, charge 0, SMILES OC[C@H]1O[C@H](O)[C@H](O)[C@@H](O)[C@H]1O
- Keratan sulfate I, degradation product 12 (MNXM8786; biggM:ksi_deg12)
- Keratan sulfate I, degradation product 11 (MNXM8785; biggM:ksi_deg11)
- H2O (WATER; mnx:WATER), H2O, charge 0, SMILES [H]O[H]

The same reaction in each source database:
- BiGG GALASE5ly (Beta-galactosidase, lysosomal): D-Galactose + Keratan sulfate I, degradation product 12 = H2O H2O + Keratan sulfate I, degradation product 11
